# fluspirilene
Type: synthetic organic, approved drug

Targets:
- 5-HT1A receptor [HTR1A] (antagonist; pKi 7.2; human; PMID 8935801)
- 5-HT1D receptor [HTR1D] (antagonist; pKi 6.0; human; PMID 8935801)
- 5-ht1e receptor [HTR1E] (antagonist; pKi 5.6; human; PMID 8935801)
- 5-HT2A receptor [HTR2A] (antagonist; pKi 8.0; human; PMID 8935801)
- H1 receptor [HRH1] (antagonist; pKi 7.9; human; PMID 8935801)